Pathway figure: Manchurian Walnut Genome: Insights into Juglone and Lipid Biosynthesis
Paper: The Manchurian Walnut Genome: Insights into Juglone and Lipid Biosynthesis. Xiang Li, et al. Gigascience. 2022;11:giac057. PMC9239856, F5

Caption: Comparative transcriptomic analysis of genes involved in juglone biosynthesis. (A) Juglone biosynthetic pathway. Numbers under the chemical formulas represent the reaction substrate: 1, chorismite; 2, isochorismate; 3, SEPHCHC; 4, SHCHC; 5, OSB; 6, OSB-CoA; 7, DHNA-CoA; 8, DHNA; 9, demethylphylloquinone; 10, demethylphylloquinol; 11, phylloquinol; 12, 1,4-NQ. Numbers next to arrows represent characterized enzymes or detected enzymatic activities: 5.4.4.2, isochorismate synthase; 2.2.1.9, SEPHCHC synthase; 4.2.99.20, SHCHC synthase; 4.2.1.113, OSB synthase; 6.2.1.26, OSB-CoA ligase; 4.1.3.36, 1,4-dihydroxy-2-naphthoyl-CoA (DHNA-CoA) synthase; 3.1.2.28, DHNA-CoA thioesterase; 2.5.1.74, DHNA phytyl transferase; 1.6.5.9, NDC1; 2.1.1.163, demethylmenaquinone methyltransferase; 4.1.1-, decarboxylase; 2-ODD, 2-oxoglutarate/Fe (II)–dependent dioxygenase; CYP450, cytochrome CYP450. The red chemical formulas represent juglone. (B) Gray lines in the background indicate collinear blocks of at least 30 genes within the J. mandshurica genome and J. regia. The red lines highlight the syntenic gene pairs related to a decarboxylase (gene-Jman015G0125100), the green lines highlight syntenic gene pairs related to CYP450s (gene-Jman003G0044800), and the blue lines highlight the syntenic gene pairs related to 2-ODD (gene-Jman011G0199700). (C) Lineage-specific expansion of the CYP gene family in J. mandshurica and 3 related species. The phylogenetic tree contains 4 subgroups; groups I to IV correspond to the subgroups in the phylogenetic tree. (D) The heatmap represents the expression level of the expanded CYP gene family in J. mandshurica. The color scale from blue to red indicates the expression value from low to high.
